MNXR156154: Endotoxin Synthesis phosphotransferase n C16 1

Reaction: KDO 2 lipid A + 1,2-dihexadec-9-enoyl-sn-glycerol 3-phosphate = KDO 2 lipid A with 1 diphosphate + 1,2-Diacyl-sn-glycerol (dihexadec-9-enoyl, n-C16:1)
Not balanced or not checked.

The same reaction in each source database:
- BiGG EDTXSF161 (Endotoxin Synthesis phosphotransferase n C16 1): 1,2-Diacyl-sn-glycerol (dihexadec-9-enoyl, n-C16:1) + KDO 2  lipid  A  with 1 diphosphate C110H196N2O42P3 = 1,2-dihexadec-9-enoyl-sn-glycerol 3-phosphate + KDO 2  lipid  A  C110H196N2O39P2
